Organism: Streptococcus pneumoniae serotype 2 (strain D39 / NCTC 7466)

Sub-pathway: malonyl-CoA from acetyl-CoA
Step 1 of 1: Acetyl-coenzyme A carboxylase carboxyl transferase subunit alpha, gene accA (SPD_0390), UniProt Q04M48, EC 2.1.3.15
  N(6)-carboxybiotinyl-L-lysyl-[protein] + acetyl-CoA = N(6)-biotinyl-L-lysyl-[protein] + malonyl-CoA [RHEA:54728]
  Location: Cytoplasm
  Evidence for the pathway: by sequence model

Pathway: malonyl-CoA biosynthesis (lipid metabolism) in Streptococcus pneumoniae serotype 2 (strain D39 / NCTC 7466).
